demethylmenaquinol-6 biosynthesis II

Source: MetaCyc pathway diagram

Identifier: PWY-7372

Processes:
1. all-trans-hexaprenyl diphosphate + 1,4-dihydroxy-6-naphthoate + H+ => diphosphate + demethylmenaquinol-6 + CO2
